References for The Tysrosinase (TYR) Family (TC 9.B.423)

Hutchinson, J.A., I.W. Hamley, C.J.C. Edwards-Gayle, V. Castelletto, C. Piras, R. Cramer, R. Kowalczyk, J. Seitsonen, J. Ruokolainen, and R.P. Rambo. (2019). Melanin production by tyrosinase activity on a tyrosine-rich peptide fragment and pH-dependent self-assembly of its lipidated analogue. Org Biomol Chem 17: 4543-4553.
Kenny, E.E., N.J. Timpson, M. Sikora, M.C. Yee, A. Moreno-Estrada, C. Eng, S. Huntsman, E.G. Burchard, M. Stoneking, C.D. Bustamante, and S. Myles. (2012). Melanesian blond hair is caused by an amino acid change in TYRP1. Science 336: 554.
Lai, X., H.J. Wichers, M. Soler-Lopez, and B.W. Dijkstra. (2017). Structure of Human Tyrosinase Related Protein 1 Reveals a Binuclear Zinc Active Site Important for Melanogenesis. Angew Chem Int Ed Engl 56: 9812-9815.
Lai, X., H.J. Wichers, M. Soler-Lopez, and B.W. Dijkstra. (2018). Structure and Function of Human Tyrosinase and Tyrosinase-Related Proteins. Chemistry 24: 47-55.
Lavinda, O., P. Manga, S.J. Orlow, and T. Cardozo. (2021). Biophysical Compatibility of a Heterotrimeric Tyrosinase-TYRP1-TYRP2 Metalloenzyme Complex. Front Pharmacol 12: 602206.
Nakamura, H. and M. Fukuda. (2024). Establishment of a synchronized tyrosinase transport system revealed a role of Tyrp1 in efficient melanogenesis by promoting tyrosinase targeting to melanosomes. Sci Rep 14: 2529.
Olivares, C. and F. Solano. (2009). New insights into the active site structure and catalytic mechanism of tyrosinase and its related proteins. Pigment Cell Melanoma Res 22: 750-760.
Rooryck, C., C. Roudaut, E. Robine, J. Müsebeck, and B. Arveiler. (2006). Oculocutaneous albinism with TYRP1 gene mutations in a Caucasian patient. Pigment Cell Res 19: 239-242.